Thiopental
Homo sapiens, Comparative Toxicogenomics Database, MeSH D013874

Thiopental results in increased activity of protein:
- CASP3 (PMID 16129983)
- HSF1 (PMID 18218830)

Thiopental results in increased expression of mRNA:
- HSP90AA1, HSPB1 (PMID 18218830)

Thiopental results in increased expression of protein:
- AGT (PMID 6349867)

Thiopental results in increased phosphorylation of protein:
- HSF1 (PMID 18218830)

Thiopental results in decreased secretion of protein:
- IL2RA (PMID 16119599)

Thiopental results in decreased degradation of protein:
- NFKBIA (PMID 12883408)

Interactions in context:
- Thiopental inhibits the reaction [Staurosporine results in increased activity of CASP3 protein] (PMID 18218830)
- Thiopental binds to and results in decreased activity of CHRM3 protein (PMID 12456425)
- Thiopental inhibits the reaction [Scopolamine Derivatives binds to CHRM3 protein] (PMID 12456425)
- Thiopental affects the reaction [TNF protein results in increased activity of CHUK protein] (PMID 12883408)
- Thiopental inhibits the reaction [[Tetradecanoylphorbol Acetate co-treated with Ionomycin] results in increased expression of JUN mRNA] (PMID 15263067)
- TNF protein affects the reaction [[benzyloxycarbonylleucyl-leucyl-leucine aldehyde co-treated with Thiopental] affects the phosphorylation of NFKBIA protein] (PMID 12883408)

Effects on cell and tissue processes:
- Gliotoxin promotes the reaction [Thiopental results in increased apoptotic process], in Jurkat Cells (PMID 16129983)
- Thiopental inhibits the reaction [Staurosporine results in increased apoptotic process], in T-Lymphocytes, Cells, Cultured (PMID 18218830)
- Thiopental results in increased apoptotic process, in Jurkat Cells (PMID 16129983)
- Sevoflurane inhibits the reaction [Thiopental results in decreased cell population proliferation], in Leukocytes, Mononuclear (PMID 16119599)
- Thiopental results in decreased cell population proliferation, in Leukocytes, Mononuclear (PMID 16119599)
- [Alcuronium co-treated with Flunitrazepam co-treated with Thiopental] results in increased histamine secretion mediated by immunoglobulin, in Plasma (PMID 1377455)
- Nalbuphine promotes the reaction [[Alcuronium co-treated with Flunitrazepam co-treated with Thiopental] results in increased histamine secretion mediated by immunoglobulin], in Plasma (PMID 1377455)
- Thiopental results in increased histamine secretion mediated by immunoglobulin, in Foreskin, Skin, Mast Cells, Cells, Cultured (PMID 2412468)
- Thiopental results in increased membrane lipid catabolic process, in Plasma (PMID 9135305)
- Thiopental results in increased membrane lipid catabolic process, in Muscles (PMID 9135305)
- Thiopental results in decreased regulation of blood pressure, in Cardiovascular System (PMID 2443045, 686328, 7512805)
- Tubocurarine promotes the reaction [Thiopental results in decreased regulation of blood pressure], in Cardiovascular System (PMID 686328)
- Alfentanil inhibits the reaction [Pancuronium promotes the reaction [Thiopental results in increased regulation of heart rate]], in Heart (PMID 1352931)
- Alfentanil inhibits the reaction [Thiopental results in increased regulation of heart rate], in Heart (PMID 1352931)
- Pancuronium promotes the reaction [Thiopental results in increased regulation of heart rate], in Heart (PMID 1352931)
- Thiopental results in increased regulation of heart rate, in Cardiovascular System (PMID 9052314)
- Thiopental results in increased regulation of heart rate, in Heart (PMID 1352931, 8342826)
- Thiopental affects regulation of oxygen metabolic process, in Brain (PMID 10522791)
- HSPA1A protein affects the reaction [Thiopental results in increased response to heat], in Jurkat Cells (PMID 18218830)
- Thiopental results in increased response to heat, in T-Lymphocytes, Cells, Cultured (PMID 18218830)
- Thiopental results in increased response to heat, in Jurkat Cells (PMID 18218830)
